Estrogen as a therapeutic agent: Targeting endotheliopathy and coagulopathy in trauma
Estrogen as a therapeutic agent: Targeting endotheliopathy and coagulopathy in trauma. Niruktha Raghavan, et al. Transfusion. 2026 Feb 17;66(Suppl 1). PMC13184429, F1

This diagram illustrates the two primary mechanisms by which estrogen (E) exerts its diverse physiological effects on the cell: (1) Genomic Signaling (Left): Estrogen is a lipophilic hormone that enters the cell and binds to intracellular estrogen receptors (ERs, specifically ER‐α and ER‐β). The activated E‐ER complex then translocates to the nucleus to regulate gene transcription. This occurs via two methods: A Direct Pathway, where the E‐ER complex binds directly to estrogen response elements (EREs) in the DNA; and an Indirect Pathway, where the E‐ER complex interacts with other transcription factors (TF) to influence gene expression without direct ERE involvement. These actions are relatively slow, leading to protein synthesis. (2) Non‐Genomic Signaling (Right): This pathway involves more rapid actions, independent of gene transcription and protein synthesis. Estrogen interacts with membrane‐bound receptors, such as G protein‐coupled estrogen receptor 1 (GPER1) or subpopulations of ERs located on the plasma membrane. This binding initiates rapid signaling cascades, influencing pathways like phospholipase C/protein C/phosphatidylinositol, leading to the rapid production of intracellular secondary messengers (e.g., Ca2+ release) and the modulation of membrane‐based ion channels

Automatic matches of the figure's words to Homo sapiens gene names (unchecked): MAPK1, MAPK3, MAPK11, MAPK12, MAPK13, MAPK14, MAPK8, MAPK9, MAPK10, PIK3CA, PIK3CB, PIK3CD, PIK3CG, PIK3R3, PIK3R4, PIK3R5, PIK3R6, PIK3R1, PIK3R2, PRKAR1A, PRKAR1B, PRKAR2A, PRKAR2B, PRKACA, PRKACB, PRKACG, LINC01994, TF, CAMP
